KRT76 (Homo sapiens): relations recorded in Comparative Toxicogenomics Database

KRT76 is affected by 1-chloro-2,4-dinitrobenzene; aflatoxin B1 [PMID 27153756]; beauvericin [PMID 32407736]; benzo[a]pyrene [PMID 27901495]; cadmium atom [PMID 35301059]; enniatin [PMID 32407736]; sodium arsenite [PMID 34032870].